Curated chemical-gene interactions, Comparative Toxicogenomics Database
Organism: Homo sapiens

Effects on cell and tissue processes:
- the compound inhibits the reaction [INS protein results in increased micronucleus organization], in HL-60 Cells (PMID 32305330)

Compound: hydroxy-2-naphthalenyl-methyl phosphonic acid trisacetoxymethylester (MeSH C519736)
